Diphosphoinositol polyphosphate phosphohydrolase 3-alpha (gene NUDT10, UniProt Q8NFP7, HMDBP08775, locus Xp11.23); also called DIPP-3-alpha, DIPP3-alpha, Diadenosine 5',5'''-P1,P6-hexaphosphate hydrolase 3-alpha, Nucleoside diphosphate-linked moiety X motif 10, Nudix motif 10, hAps2, hDIPP3alpha, Diadenosine hexaphosphate hydrolase (AMP-forming)

Organism: Homo sapiens
EC: 3.6.1.52, 3.6.1.60
Location: Cytoplasm (Probable)
General function: Involved in hydrolase activity
Specific function: Cleaves a beta-phosphate from the diphosphate groups in PP-InsP5 (diphosphoinositol pentakisphosphate), suggesting that it may play a role in signal transduction. Also able to catalyze the hydrolysis of dinucleoside oligophosphates, with Ap6A and Ap5A being the preferred substrates. The major reaction products are ADP and p4a from Ap6A and ADP and ATP from Ap5A. Also able to hydrolyze 5-phosphoribose 1-diphosphate.
Domains: NUDIX (PF00293)

Reactions:
Diphospho-myo-inositol polyphosphate + Water = myo-inositol polyphosphate + Phosphate (experimental data)
P(1),P(5)-bis(5'-adenosyl)pentaphosphate + Water = Adenosine tetraphosphate + Adenosine monophosphate (experimental data)

Associated metabolites:
Magnesium; Manganese; Diadenosine hexaphosphate; Water; Phosphate; Adenosine 5'-pentaphosphate; Adenosine monophosphate; Adenosine tetraphosphate

Gene Ontology:
Cellular component: cytoplasm
Function: hydrolase activity; catalytic activity
Molecular function: diphosphoinositol-polyphosphate diphosphatase activity; inositol diphosphate tetrakisphosphate diphosphatase activity; inositol-1,5-bisdiphosphate-2,3,4,6-tetrakisphosphate 1-diphosphatase activity; inositol-1,5-bisdiphosphate-2,3,4,6-tetrakisphosphate 5-diphosphatase activity; inositol-1-diphosphate-2,3,4,5,6-pentakisphosphate diphosphatase activity; inositol-3,5-bisdiphosphate-2,3,4,6-tetrakisphosphate 5-diphosphatase activity; inositol-3-diphosphate-1,2,4,5,6-pentakisphosphate diphosphatase activity; inositol-5-diphosphate-1,2,3,4,6-pentakisphosphate diphosphatase activity; metal ion binding

References:
PMID 14702039, PMID 15489334, PMID 19413330, PMID 15772651, PMID 12105228, PMID 12121577, PMID 12370170